Complex: MRC2-PLAU-PLAUR complex
Species: Homo sapiens
Database: CORUM
Description: The plasminogen activation cascade system, directed by urokinase and the urokinase receptor, plays a key role in extracellular proteolysis during tissue remodeling. MRC2 proved capable of binding strongly to a single type of collagen, collagen V.
Functions: cell surface; tissue remodeling
Cell line: U937 cells
Purification: cross-linking study; pull down
Reference: PMID 10636902

Subunits (3):
- MRC2 (mannose receptor C-type 2): C-type mannose receptor 2
- PLAU (plasminogen activator, urokinase): Urokinase-type plasminogen activator
- PLAUR (plasminogen activator, urokinase receptor): Urokinase plasminogen activator surface receptor
